Text mining of the figure suggests these Homo sapiens genes: PAM, LRIT1, SHCBP1, HCA1, LYST, SERPINA3, ACTG1, ACTG2, FHL5, ACOT7, ACTBL2, POTEKP, POTEM, CAD, DFFB, ACOD1, SMARCA2, BAG3, ODC1, SLC25A21

Caption: Maize hydroxycinnamic acid amides. (A) The diverse roles of plant hydroxycinnamic acid amides in the developmental processes, defense responses, and impact on human health. (B) Hydroxycinnamic acid amides (HCAAs) biosynthetic pathway. Phenylpropanoid pathway (PPP): Phenylalanine ammonia-lyase (PAL), cinnamate 4-hydroxylase (C4H), cinnamate 3-hydrolase (C3H), 4-coumaroyl-coenzyme A ligase (4CL), caffeoyl-CoA o-methyltransferase (CCoAOMT). Flavonoid pathway: Chalcone synthase (CHS), chalcone isomerase (CHI). Lignins: Cinnamoyl CoA reductase (CCR), cinnamyl alcohol dehydrogenase (CAD). HCAAs: Agmatine N-coumaryl transferase (ACT), putrescine hydroxycinnamoyl transferase (PHT), tyramine N-hydroxycinnamoyl transferase (THT). Amino acids: tyrosine decarboxylase (TyDC), ornithine decarboxylase (ODC)
Paper: Maize hydroxycinnamic acids: unveiling their role in stress resilience and human health. Tzitziki González-Rodríguez, et al. Front Nutr. 2024;11(NA). PMC10870235, F1
Pathway figure: Maize hydroxycinnamic acid amides
